A KEGG ortholog group

[Reactions catalysed]
- 8,12-Diethyl-3-vinylbacteriochlorophyllide d + S-Adenosyl-L-methionine <=> 12-Ethyl-8-propyl-3-vinylbacteriochlorophyllide d + S-Adenosyl-L-homocysteine (R11508)
- 12-Ethyl-8-propyl-3-vinylbacteriochlorophyllide d + S-Adenosyl-L-methionine <=> 12-Ethyl-8-isobutyl-3-vinylbacteriochlorophyllide d + S-Adenosyl-L-homocysteine (R11509)
- 3-Vinylbacteriochlorophyllide d + S-Adenosyl-L-methionine + H2O <=> Bacteriochlorophyllide d + S-Adenosyl-L-homocysteine (R09062)

[Pathways]
- Porphyrin metabolism (map00860)
- Biosynthesis of secondary metabolites (map01110)

[Functional classification]
- Enzymes > 2. Transferases > 2.1  Transferring one-carbon groups > 2.1.1  Methyltransferases > 2.1.1.332  bacteriochlorophyllide d C-82-methyltransferase

This ortholog is bacteriochlorophyllide d C-8(2)-methyltransferase.
KEGG ortholog K13601
Symbol: bchQ
EC: 2.1.1.332

[Cross-references]
- COG: COG1032

[References]
- Gomez Maqueo Chew A et al. Bacteriochlorophyllide c C-8(2) and C-12(1) methyltransferases are essential for adaptation to low light in Chlorobaculum tepidum. J Bacteriol 189:6176-84 (2007) doi:10.1128/JB.00519-07
- Chew AG and Bryant DA. Chlorophyll biosynthesis in bacteria: the origins of structural and functional diversity. Annu Rev Microbiol 61:113-29 (2007) doi:10.1146/annurev.micro.61.080706.093242
